References for The Lysosomal Membrane Permeabilization LLOMe peptide (LLOMe) Family (TC 1.D.279)
============================================================

Mulligan, R.J., M.M. Magaj, L. Digilio, S. Redemann, C.C. Yap, and B. Winckler. (2024). Collapse of late endosomal pH elicits a rapid Rab7 response via the V-ATPase and RILP. J Cell Sci 137:.